Organism: Cyanothece sp. ATCC 51142
Source: RegPrecise 3
Regulator type: RNA regulatory element
Size: 2 genes in 2 operons
Method: comparative genomics reconstruction; positions are relative to the first gene's start codon

Regulated operons:
- IF17. Element: AATCGTTCATCCTTT... at -117 (score 50). Genes: IF17 (cce_2638): Glutamine synthetase inactivating factor IF17.
- cce_1045. Element: TCGTTCATCTGTTGT... at -95 (score 55.5). Genes: cce_1045: hypothetical protein.

Regulon: glnA regulon
Biological process: Nitrogen assimilation
Effector: L-glutamine
Regulator family: RF01739
Regulog: glnA - Cyanobacteria
